Tridihexethyl chloride (BAN)
KEGG drug D00723
Also called: Pathilon (TN)

## Properties
Formula: C21H36NO. Cl
Exact mass: 353.2485
Mol weight: 353.97

## Efficacy
Antispasmodic, Muscarinic acetylcholine receptor antagonist

## Targets
CHRM1
CHRM2
CHRM3

## Pathways of the targets
Calcium signaling pathway (hsa04020)
Neuroactive ligand-receptor interaction (hsa04080)
Cholinergic synapse (hsa04725)

## Interactions
Drug interaction

## Class
Neuropsychiatric agent
DG01491  Muscarinic cholinergic receptor antagonist

## Classification
Anatomical Therapeutic Chemical (ATC) classification > A ALIMENTARY TRACT AND METABOLISM > A03 DRUGS FOR FUNCTIONAL GASTROINTESTINAL DISORDERS > A03A DRUGS FOR FUNCTIONAL GASTROINTESTINAL DISORDERS > A03AB Synthetic anticholinergics, quaternary ammonium compounds > A03AB08 Tridihexethyl
Drug groups > Neuropsychiatric agent > DG01491  Muscarinic cholinergic receptor antagonist > DG00037  Tridihexethyl
Target-based classification of drugs > G Protein-coupled receptors > Rhodopsin family > Acetylcholine (muscarinic) > CHRM1
Target-based classification of drugs > G Protein-coupled receptors > Rhodopsin family > Acetylcholine (muscarinic) > CHRM2
Target-based classification of drugs > G Protein-coupled receptors > Rhodopsin family > Acetylcholine (muscarinic) > CHRM3

## Comment
Quaternary ammonium compound
ATC code: A03AB08
Chemical structure group: DG00037

## Cross-references
CAS: 4310-35-4
PubChem: 7847788
ChEBI: 9703
LigandBox: D00723
J-GLOBAL: J220.237I
